fluorene degradation I

Source: MetaCyc pathway diagram

Identifier: FLUORENE-DEG-9-ONE-PWY

Processes:
1. fluorene + O2 + H+ + NADH => 9-fluorenol + NAD+ + H2O
   catalysed by: NDO (naphthalene 1,2-dioxygenase complex ferredoxin component, naphthalene 1,2-dioxygenase complex oxygenase component β subunit, naphthalene 1,2-dioxygenase complex ferredoxin reductase component, naphthalene 1,2-dioxygenase complex oxygenase component α subunit)
2. NAD(P)+ + 9-fluorenol => 9-fluorenone + H+ + NAD(P)H
   catalysed by: 9-fluorenol dehydrogenase
3. 9-fluorenone + NADH + H+ + O2 => NAD+ + 1,10-dihydro-1,10-dihydroxyfluoren-9-one
4. H2O + 1,10-dihydro-1,10-dihydroxyfluoren-9-one + NAD+ => 3-2-carboxyphenylcatechol + 2 H+ + NADH
   catalysed by: 1,10-dihydro-1,10-dihydroxyfluoren-9-one dehydrogenase
5. O2 + 3-2-carboxyphenylcatechol => 2-hydroxy-6-(2-carboxyphenyl)-6-oxo-2,4-hexadienoate + H+
6. H2O + 2-hydroxy-6-(2-carboxyphenyl)-6-oxo-2,4-hexadienoate => (2E)-2-hydroxypenta-2,4-dienoate + phthalate + H+
7. (2E)-2-hydroxypenta-2,4-dienoate => 2-oxopent-4-enoate
8. 2-oxopent-4-enoate <=> (2Z)-2-hydroxypenta-2,4-dienoate
   catalysed by: YwhB
